MNXR146768: L-Histidine:beta-alanine ligase (AMP-forming) Alanine and aspartate metabolism / Histidine metabolism / beta-Alanine metabolism

Reaction: L-histidine + beta-alanine + ATP = diphosphate + H(+) + carnosine + AMP
Mass and charge balanced.
EC numbers: 6.3.2.11 (carnosine synthase)

The same reaction in each source database:
- BiGG r0283 (L-Histidine:beta-alanine ligase (AMP-forming) Alanine and aspartate metabolism / Histidine metabolism / beta-Alanine metabolism): AMP C10H12N5O7P + H+ + Diphosphate + L-Carnosine = Beta-Alanine + ATP C10H12N5O13P3 + L-Histidine
- SABIO-RK 1403: ATP + L-Histidine + beta-Alanine = Diphosphate + AMP + Carnosine
- ModelSEED rxn00864 (L-histidine:beta-alanine ligase (AMP-forming); L-Histidine:beta-alanine ligase (AMP-forming); R01164): ATP + beta-Alanine + L-Histidine = PPi + AMP + 2 H+ + Carnosine
- VMH r0283: ATP + beta-alanine + L-histidine => h + AMP + Diphosphate + carnosine
